PIK3R4: pathway-derived functional interactions
Reactome functional interaction network. Organism: Homo sapiens.

- PIK3R4 acts on [activation] GABARAP, GABARAPL1, GABARAPL2, MAP1LC3A, MAP1LC3B, MAP1LC3C.
- PIK3R4 inhibits (-) [inhibition] SAR1B, SEC23A, SEC24A, SEC24B, SEC24C, SEC24D.
- PIK3R4 is acted on by [activation] ATG9A, RBSN.
- PIK3R4 is acted on by [catalysis] ATG101, ATG13, PRKAA1, PRKAA2, PRKAB1, PRKAB2, PRKAG1, PRKAG2, PRKAG3, RB1CC1, ULK1.
- PIK3R4 is functionally linked, without direction, to [same complex, same reaction, shared input] B2M, HLA-A, HLA-B, HLA-C, HLA-E, HLA-F, HLA-G, HLA-H.
- PIK3R4 is functionally linked, without direction, to [same complex, shared input] AMBRA1, DYNLL1, DYNLL2, TLR9.
- PIK3R4 is functionally linked, without direction, to [same complex] ATG14, BECN1, PIK3C3, UVRAG.
- PIK3R4 is functionally linked, without direction, to [same reaction] CHMP2A, CHMP2B, CHMP3, CHMP4A, CHMP4B, CHMP4C, CHMP6, CHMP7.